Relations of Homo sapiens AMPD2 in Comparative Toxicogenomics Database, through Pathway Commons
Gene-to-gene relations here were derived automatically, often by joining two papers through a shared chemical. They need not mean that one gene acts on the other.

AMPD2 changes the state of ADORA1 [PMID 18404447, 20571079, 25496463]; ADORA2A [PMID 18404447, 25496463]; ADORA3 [PMID 11520205, 18404447, 20571079, 25496463]; BID [PMID 16469385, 17303086, 25496463]; CASP3 [PMID 11570579, 16469385, 25496463]; GDNF [PMID 25496463, 34070360]; PGF [PMID 25496463, 34070360]; PTK2 [PMID 11570579, 16469385, 17303086, 20063052, 25496463]; RIPK1 [PMID 24224954, 25496463]; TGFA [PMID 25496463, 34070360]; TNF [PMID 21538184, 25496463]; VEGFA [PMID 20067761, 25496463].
AMPD2 controls production of adenosine [PMID 25496463].
AMPD2 has its expression controlled by INS [PMID 28628672].
AMPD2 has its state changed by OGA.
AMPD2 is affected by (+)-catechin [PMID 24763279]; 17beta-estradiol [PMID 23019147, 31614463]; 2-palmitoylglycerol [PMID 37199045]; 3-isobutyl-1-methyl-7H-xanthine [PMID 28628672]; 5-fluorouracil [PMID 19219653]; acrolein [PMID 32699268]; aflatoxin B1 [PMID 27153756]; all-trans-retinoic acid [PMID 33167477]; alpha-pinene [PMID 32699268]; aristolochic acid A [PMID 33212167]; benzene [PMID 19162166]; benzo[a]pyrene [PMID 27901495]; bisphenol A [PMID 31601247]; bisphenol F [PMID 28628672, 34186270]; caffeine [PMID 35688186]; coumarin [PMID 35688186]; dexamethasone [PMID 28628672]; dicrotophos [PMID 28302478]; enzyme inhibitor [PMID 23301498]; genistein [PMID 23019147]; hexadecanoic acid [PMID 28073184]; indometacin [PMID 28628672]; ivermectin [PMID 32959892]; ozone [PMID 32699268, 35430440]; paracetamol [PMID 21420995, 29067470, 33387578].
AMPD2 is affected by quercetin [PMID 15309432]; sunitinib [PMID 31533062]; tofacitinib [PMID 25496463]; tris(2-butoxyethyl) phosphate [PMID 29024780]; valproic acid [PMID 29154799]; volatile organic compound [PMID 32699268].